Reaction: BR-A-557 (MNXM1137310) + NADP(+) (MNXM5) + H2O (WATER) = fimasartan (MNXM156071) + O2 (MNXM735438) + NADPH (MNXM738702)
Not balanced or not checked.

The same reaction in each source database:
- SABIO-RK: NADPH + O2 + Fimasartan = H2O + NADP+ + BR-A-557

Names: unspecific monooxygenase
EC numbers: 1.14.14.1 (unspecific monooxygenase)
Source identifiers: SABIO-RK 15526
MetaNetX MNXR194960
